A KEGG ortholog group

## Pathways
* Biofilm formation - Vibrio cholerae (map05111)

## Functional classification
* KEGG Orthology (KO) > Brite Hierarchies > Protein families: genetic information processing > Transcription factors
* Transcription factors > Prokaryotic type > Helix-turn-helix > LysR family

The ortholog described above: LysR family transcriptional regulator, transcriptional activator AphB
KEGG ortholog K10918
Symbol: aphB

## Cross-references
* COG: COG0583

## References
* Kovacikova G and Skorupski K. A Vibrio cholerae LysR homolog, AphB, cooperates with AphA at the tcpPH promoter to activate expression of the ToxR virulence cascade. J Bacteriol 181:4250-6 (1999) doi:10.1128/JB.181.14.4250-4256.1999
